A pathway curated in 452 organisms.

Members:
- Coproporphyrin III ferrochelatase (EC 4.99.1.9), 76 proteins: Fe-coproporphyrin III + 2 H(+) = coproporphyrin III + Fe(2+)
- Coproheme decarboxylase (EC 1.3.98.5), 57 proteins: Fe-coproporphyrin III + 2 H2O2 + 2 H(+) = heme b + 2 CO2 + 4 H2O; Fe-coproporphyrin III + H2O2 + H(+) = harderoheme III + CO2 + 2 H2O; harderoheme III + H2O2 + H(+) = heme b + CO2 + 2 H2O
- Coproporphyrinogen III oxidase (EC 1.3.3.15), 7 proteins: coproporphyrinogen III + 3 O2 = coproporphyrin III + 3 H2O2
- Coproporphyrin III ferrochelatase 1 (EC 4.99.1.9), 5 proteins: Fe-coproporphyrin III + 2 H(+) = coproporphyrin III + Fe(2+)
- Coproporphyrin III ferrochelatase 2 (EC 4.99.1.9), 5 proteins: Fe-coproporphyrin III + 2 H(+) = coproporphyrin III + Fe(2+)
- Siroheme decarboxylase alpha subunit (EC 4.1.1.111), 4 proteins: siroheme + 2 H(+) = 12,18-didecarboxysiroheme + 2 CO2
- Siroheme decarboxylase beta subunit (EC 4.1.1.111), 4 proteins: siroheme + 2 H(+) = 12,18-didecarboxysiroheme + 2 CO2
- Protein HemY, 4 proteins
- AdoMet-dependent heme synthase (EC 1.3.98.6), 3 proteins: Fe-coproporphyrin III + 2 S-adenosyl-L-methionine = heme b + 2 5'-deoxyadenosine + 2 L-methionine + 2 CO2
- Fe-coproporphyrin III synthase (EC 4.1.3.-), 1 protein: 12,18-didecarboxysiroheme + 2 AH2 + 2 S-adenosyl-L-methionine = Fe-coproporphyrin III + 2 5'-deoxyadenosine + 2 L-methionine + 2 acetate + 2 A + 2 H(+)
- Coproporphyrin-dependent heme b biosynthesis bifunctional protein (EC 4.99.1.9, 1.3.98.5), 1 protein: Fe-coproporphyrin III + 2 H(+) = coproporphyrin III + Fe(2+); Fe-coproporphyrin III + 2 H2O2 + 2 H(+) = heme b + 2 CO2 + 4 H2O; Fe-coproporphyrin III + H2O2 + H(+) = harderoheme III + CO2 + 2 H2O; harderoheme III + H2O2 + H(+) = heme b + CO2 + 2 H2O
- Protein HemY homolog, 1 protein

Sub-pathway: protoheme from protoporphyrin-IX
Step 1 of 1:
- Ferrochelatase (EC 4.98.1.1), 324 proteins: heme b + 2 H(+) = protoporphyrin IX + Fe(2+)
- Ferrochelatase, mitochondrial (EC 4.98.1.1), 10 proteins: heme b + 2 H(+) = protoporphyrin IX + Fe(2+)
- Ferrochelatase-2, chloroplastic (EC 4.98.1.1), 5 proteins: heme b + 2 H(+) = protoporphyrin IX + Fe(2+)
- Ferrochelatase-1, chloroplastic/mitochondrial (EC 4.98.1.1), 1 protein: heme b + 2 H(+) = protoporphyrin IX + Fe(2+)
- Ferrochelatase-1, chloroplastic (EC 4.98.1.1), 1 protein: heme b + 2 H(+) = protoporphyrin IX + Fe(2+)
- Ferrochelatase 1 (EC 4.98.1.1), 1 protein: heme b + 2 H(+) = protoporphyrin IX + Fe(2+)
- Ferrochelatase 2 (EC 4.98.1.1), 1 protein: heme b + 2 H(+) = protoporphyrin IX + Fe(2+)

Pathway: protoheme biosynthesis (porphyrin-containing compound metabolism).
